EC 2.1.1.39, inositol 3-methyltransferase (SABIO-RK enzyme)
Other names: S-adenosyl-L-methionine:1D-myo-inositol 3-O-methyltransferase; inositol L-1-methyltransferase; myo-inositol 1-methyltransferase; S-adenosylmethionine:myo-inositol 1-methyltransferase; myo-inositol 1-O-methyltransferase (name based on 1L-numbering system and not 1D-numbering); S-adenosyl-L-methionine:myo-inositol 1-O-methyltransferase
Class: Transferases > Transferring one-carbon groups > Methyltransferases

Reactions measured:
- S-Adenosyl-L-methionine + myo-Inositol <-> S-Adenosyl-L-homocysteine + 1-O-Methyl-myo-inositol
- S-Adenosyl-L-methionine + myo-Inositol <-> S-Adenosyl-L-homocysteine + 3-O-Methyl-myo-inositol